iLJ478: Spermidine Biosynthesis
Organism: Thermotoga maritima MSB8
3 reactions and 2 genes.

- H+ + Ornithine → CO2 + Putrescine in the cytosol. Ornithine Decarboxylase (EC 4.1.1.17), encoded by TM1873. Rhea 22964, 22967; KEGG R00670; MetaNetX MNXR102209.
- S-Adenosylmethioninamine + Putrescine → 5-Methylthioadenosine + H+ + Spermidine in the cytosol. Spermidine synthase (EC 2.5.1.16), encoded by TM0654. Rhea 12724, 12721; KEGG R01920; MetaNetX MNXR95860.
- S-Adenosylmethioninamine + Spermidine → 5-Methylthioadenosine + H+ + Spermine in the cytosol. Spermine synthase (EC 2.5.1.22, 2.5.1.16), no gene assigned. Rhea 19976, 19973; KEGG R02869; MetaNetX MNXR96042.

Genes: TM1873, TM0654